A KEGG ortholog group

Functional classification
- KEGG Orthology (KO) > Not Included in Pathway or Brite > Unclassified: metabolism > Enzymes with EC numbers

The ortholog described above: protein sgcE
KEGG ortholog K14587
Symbol: sgcE
EC: 5.1.3.-

Genes in model organisms
- Escherichia coli K-12 MG1655: sgcE

Cross-references
- COG: COG0036
